Juvenile Huntington Disease
Organism: Homo sapiens
Source: DisGeNet, disease

Members (12):
AIFM1, CNR1, DIABLO, FAAH, GDNF, HTT, IP6K2, MAOA, MAOB, OGG1, RCAN1, SLC29A1